Caption: Nitric oxide signaling pathway. Figure shows different steps in the NO signaling cascade and its interaction with several elements involved in the signaling pathway. NO is synthetized by two Ca2+-dependent or one independent Ca2+-mediated processes. First, (1) NOS1 or neuronal NOS (nNOS)-catalyzed reaction converts L-arginine into L-citrulline in the presence of O2, nicotinamide adenine dinucleotide phosphate (NADPH) and tertiary-butyl hydroperoxide (TBH) after the activation of the NMDA receptor by Ca2+. Also, (2) intracellular Ca2+ activates eNOS to release NO from brain microvessels. This NO binds to soluble guanylyl cylclase (sGC) receptors, which trigger a cGMP-dependent pathway and interacts with its downstream effectors (cGKI, CNG, PKG, PDE), the ultimate mediators of the NO’s physiological response. In addition, sGC is also critically affected by redox status. NO initiates the synthesis of ONOO− when O2− is present, which results in a dysfunctional uncouple variety of nitric oxide synthases (NOS) that produces O2− rather than NO. Finally, (3) NO is synthesized following the transcriptional expression of a Ca2+-independent iNOS isoform in glial cells, astrocytes and microglia after cytokine exposure.
Paper: Implications of glial nitric oxide in neurodegenerative diseases. Jose Enrique Yuste, et al. Front Cell Neurosci. 2015;9:322. PMC4538301, Figure 1
Pathway figure: Nitric oxide signaling pathway
